14-3-3 protein gamma (gene YWHAG, UniProt P68252, BMDBP00242)

Organism: Bos taurus
Type: enzyme
General function: Involved in insulin-like growth factor receptor binding
Specific function: Adapter protein implicated in the regulation of a large spectrum of both general and specialized signaling pathways. Binds to a large number of partners, usually by recognition of a phosphoserine or phosphothreonine motif. Binding generally results in the modulation of the activity of the binding partner.

Associated metabolites:
Phosphoserine; DL-O-Phosphoserine; O-Phosphothreonine